GUCY2D (guanylate cyclase 2D, membrane (retina-specific))
Signalling relations curated in SPIKE. Organism: Homo sapiens.

Member of: GUCY (family)
Interacts with: FYN [PMID 17474147]; SLK [PMID 17474147]